An enzyme

Reaction
  4-[(1->4)-alpha-D-glucosyl]n-1-D-glucose = 1-alpha-D-[(1->4)-alpha-D-glucosyl]n-1-alpha-D-glucopyranoside

Reactions in KEGG
  1,4-alpha-D-Glucan(n+1) <=> G10589(n) (R06243)
  Maltodextrin <=> 1-alpha-D-[(1->4)-alpha-D-Glucosyl](n-1)-alpha-D-glucopyranoside (R01824)

Substrates
  4-[(1->4)-alpha-D-glucosyl]n-1-D-glucose

Products
  1-alpha-D-[(1->4)-alpha-D-glucosyl]n-1-alpha-D-glucopyranoside

Pathways
  Starch and sucrose metabolism (map00500)
  Metabolic pathways (map01100)
  Biosynthesis of secondary metabolites (map01110)

This enzyme is (1->4)-alpha-D-glucan 1-alpha-D-glucosylmutase.
EC 5.4.99.15
Class: Isomerases > Intramolecular transferases > Transferring other groups
Systematic name: (1->4)-alpha-D-glucan 1-alpha-D-glucosylmutase
Also called: malto-oligosyltrehalose synthase; maltodextrin alpha-D-glucosyltransferase

Comment
  The enzyme from Arthrobacter sp., Sulfolobus acidocaldarius acts on (1->4)-alpha-D-glucans containing three or more (1->4)-alpha-linked D-glucose units. Not active towards maltose.

Orthologs
  (1->4)-alpha-D-glucan 1-alpha-D-glucosylmutase (treY, glgY, K06044)

History
  EC 5.4.99.15 created 1999

References
  Maruta K et al. Formation of trehalose from maltooligosaccharides by a novel enzymatic system. Biosci Biotechnol Biochem 59:1829-34 (1995) PMID:8534970
  Nakada T et al. Purification and properties of a novel enzyme, maltooligosyl trehalose synthase, from Arthrobacter sp. Q36. Biosci Biotechnol Biochem 59:2210-4 (1995) PMID:8611744
  Nakada T et al. Purification and characterization of thermostable maltooligosyl trehalose synthase from the thermoacidophilic archaebacterium Sulfolobus acidocaldarius. Biosci Biotechnol Biochem 60:263-6 (1996) PMID:9063973
